Regulon: HexR regulon
Organism: Ralstonia eutropha JMP134
Source: RegPrecise 3
Regulator type: Transcription factor
Regulation mode: repressor (activator)
Size: 2 genes in 2 operons
Method: comparative genomics reconstruction; positions are relative to the first gene's start codon
Biological process: Central carbohydrate metabolism
Effector: 2-keto-3-deoxy-6-phosphogluconate
Regulator family: RpiR
Regulator locus tag: Reut_A1080
Regulog: HexR - Ralstonia

Regulated operons:
- edd. Sites: ATGTAGATATTCTACAA at -203 (score 5.8); ATGTAGAAAATCTACAT at -62 (score 5.7). Genes: edd (Reut_A1081): Phosphogluconate dehydratase (EC 4.2.1.12).
- hexR. Sites: ATGTAGATTTTCTACAT at -166 (score 5.7); TTGTAGAATATCTACAT at -25 (score 5.8). Genes: hexR (Reut_A1080): Central carbohydrate metabolism transcription regulator HexR, RpiR family.
